# Muscle cell-specific SWI/SNF ATP-dependent chromatin remodeling complex, ACTL6B-ARID1B-SMARCA4 variant
Organism: Homo sapiens
Complex Portal accession: CPX-1228
Also called: muscle cell-specific SWI/SNF ATP-dependent chromatin remodelling complex; muscle cell-specific mammalian SWI/SNF complex; muscle cell-specific SWI/SNF ATP-dependent chromatin remodeling complex; muscle cell-specific BAF ATP-dependent chromatin remodelling complex; muscle cell-specific Brahma complex; muscle cell-specific SWI/SNF complex; muscle cell-specific SWItch/Sucrose Non-Fermentable complex; muscle cell-specific BAF complex; muscle cell-specific BRG1-associated factors complex; muscle cell-specific BRM-associated factors complex; muscle cell-specific mSWI/SNF complex

An ATP-dependent chromatin remodeling complex which is recruited to promoters and enhancers of target genes in muscle cells and alters chromatin structure. The precise process is undefined but the complex appears to reduce the superhelicity of the promoter region DNA around nucleosomes and may produce short DNA loops that are detached from the the nucleosomes, enabling access to the promoter region for a range of transcription factors and the pre-initiation complex (PIC). The complex also plays a role in double-strand break and nucleotide excision repair mechanisms and in the decatenation of newly replicated sister chromatids, a requirement for proper chromosome segregation during mitosis. Also targeted to chromatin by phosphatidylinositol-4,5-bisphosphate which promotes the complex binding to actin filaments. The complex additionally interacts with a range of nuclear receptors and the vitamin D receptor (VDR, P11473) via SMARCD subunits. SWI/SNF complexes containing DPF3 are specific to muscle cells where they play an essential role in the development of heart and skeletal muscle cells. Also found in brown adipocytes where they regulate gene-expression of brown fat-selective genes. Acts as transcriptional repressor of neuronal genes in non-neuronal cells by interacting with the REST repressor complex and histone deacetylases (HDACs). In this variant of the complex transcriptional activation is probably driven by the presence of the ARID1B subunit. Removes Polycomb repressive complex 1 and 2 (PRC1 & PRC2) resulting in promoter activation via deubiquitination of H2AK119 and demethylation of H3K27. Activates, among others, transcription of oestrogen-responsive genes, glucocorticoid receptor-dependent genes and genes activating the Notch-signalling pathway. The SWI/SNF complexes have been reported as consisting of 8 to 14 subunits. It is likely that the two ATPases, SMARCA2/BRM (CPX-1227) and SMARCA4/BRG1 (this complex) do not co-occur in the same complex. SMARCD1 (BAF60A) and SMARCD2 (BAF60B) also may not co-occur. The following proteins may be associated with SWI/SNF (BAF) complex variants, with one or more from each family present in any given complex: DPF2/BAF45D (Q92785), BRD9 (Q9H8M2), SS18 (Q15532), BCL11A (Q9H165), BCL11B (Q9C0K0), BCL7A (Q4VC05), BCL7B (Q9BQE9), BCL7C (Q8WUZ0). Mutations in several subunits affect tissue and developmental processes such as nervous system and cardiac development and maintenance of pluripotency resulting in tumorigenesis or the development of intellectual disorders.

Properties: MW approximately 2 MDa. May contain 2 instances of each subunit as calculated total MW for all subunits is approximately 1 MDa. While the complex is recruited to chromatin by lineage-specific transcription factors it also binds directly to the DNA via several of its subunits, such as ARID1B, SMARCB1 and SMARCE1. SMARCE1 also has DNA binding-bending activity. DPF3 specifically binds acetylated histones 3 and 4: H3K14ac, H3K9ac, H4K5ac, h4K8ac, H4K12ac and H4K16ac.

Gene Ontology: regulation of G1/S transition of mitotic cell cycle (GO:2000045); positive regulation of double-strand break repair (GO:2000781); regulation of nucleotide-excision repair (GO:2000819); SWI/SNF complex (GO:0016514); chromatin remodeling (GO:0006338); double-stranded DNA binding (GO:0003690); ATPase activity (GO:0016887); chromatin (GO:0000785); regulation of mitotic metaphase/anaphase transition (GO:0030071); ATP binding (GO:0005524); DNA binding, bending (GO:0008301); phosphatidylinositol-4,5-bisphosphate binding (GO:0005546); positive regulation of cell differentiation (GO:0045597); regulation of transcription from RNA polymerase II promoter (GO:0006357); regulation of G0 to G1 transition (GO:0070316); positive regulation of myoblast differentiation (GO:0045663); ATPase-dependent chromatin remodeler activity (GO:0140658)

Components:
- ACTL6B (Actin-like protein 6B, UniProt O94805)
- SMARCA4 (SWI/SNF-related matrix-associated actin-dependent regulator of chromatin subfamily A member 4, UniProt P51532)
- ACTB (Actin, cytoplasmic 1, UniProt P60709)
- SMARCB1 (SWI/SNF-related matrix-associated actin-dependent regulator of chromatin subfamily B member 1, UniProt Q12824)
- SMARCD3 (SWI/SNF-related matrix-associated actin-dependent regulator of chromatin subfamily D member 3, UniProt Q6STE5)
- ARID1B (AT-rich interactive domain-containing protein 1B, UniProt Q8NFD5)
- SMARCC2 (SWI/SNF complex subunit SMARCC2, UniProt Q8TAQ2)
- DPF3 (Zinc finger protein DPF3, UniProt Q92784)
- SMARCC1 (SWI/SNF complex subunit SMARCC1, UniProt Q92922)
- SMARCD2 (SWI/SNF-related matrix-associated actin-dependent regulator of chromatin subfamily D member 2, UniProt Q92925)
- SMARCE1 (SWI/SNF-related matrix-associated actin-dependent regulator of chromatin subfamily E member 1, UniProt Q969G3)
- SMARCD1 (SWI/SNF-related matrix-associated actin-dependent regulator of chromatin subfamily D member 1, UniProt Q96GM5)

Disease: Coffin-Siris syndrome (CSS) [MONDO:0015452]: a rare congenital multi-systemic genetic disorder characterized by aplasia or hypoplasia of the distal phalanx or nail of the fifth digit, developmental delay, intellectual disability, coarse facial features, and other variable clinical manifestations.; Intellectual disability-sparse hair-brachydactyly syndrome [MONDO:0011053]: a very rare condition of unknown etiology consisting of short stature, hypotrichosis, brachydactyly with cone-shaped epiphyses, epilepsy and severe mental delay. After the initial delineation of this syndrome by Nicolaides and Baraitser in 1993, only five more patients were published in the literature up to now.; Cancer [MONDO:0004992]: a variety of mutations in several subunits can cause a wide range of cancers. Mutations in the BGM homologue BRG1 (P51532) are particularly linked to tumorigenesis.
EC: 3.6.4
PDB structures: 5gjk
Evidence: biological system reconstruction evidence based on inference from background scientific knowledge used in manual assertion (ECO:0005547)
References: PMID 11790558, PMID 18809673, PMID 23644491, PMID 11073988, PMID 9843504, PMID 28408647, PMID 10884406, PMID 9845365, PMID 12620226, PMID 28695822